Fgr (MGI:MGI:95527)
GO-CAM causal activity model. Organism: Mus musculus.

Annotated activities:
- Fgr acts causally upstream of or within skeletal system morphogenesis [mutant phenotype: PMID 16964445]
- Fgr acts causally upstream of or within bone mineralization [mutant phenotype: PMID 16964445]
- Fgr acts causally upstream of or within defense response to Gram-positive bacterium [genetic interaction: PMID 8125254]